EC 1.1.1.304: diacetyl reductase [(S)-acetoin forming] (BRENDA)
Synonyms: acetoin(diacetyl) reductase, ADH, AdR, ADS1, ardII, BSDR, budC, DAR, diacetyl reductase, EC 1.1.1.5, FQU75_06005, Kp-BudC, Kpdar, NADH-dependent Kp-BudC, Ppdar, ReADR, S-stereospecific diacetyl reductase
BRENDA pathways: acetoin degradation
KEGG pathways: Biosynthesis of secondary metabolites; Butanoate metabolism
MetaCyc pathways: (S,S)-butanediol biosynthesis; (S,S)-butanediol degradation; meso-butanediol biosynthesis II; pyruvate fermentation to (R)-acetoin I; pyruvate fermentation to (S)-acetoin

Carballo, J.; Martin, R.; Bernardo, A.; Gonzalez, J. Purification, characterization and some properties of diacetyl(acetoin) reductase from Enterobacter aerogenes (1991), Eur. J. Biochem., 198, 327-332.
Organisms: Klebsiella aerogenes
Substrates and products: 2,3-pentanedione + NADH + H+ -> 3-hydroxy-2-pentanone + NAD+ (85.6% of the activity with diacetyl); diacetyl + NADH + H+ -> (S)-acetoin + NAD+; ethyl pyruvate + NADH + H+ -> ? + NAD+ (57.7% of the activity with diacetyl); methyl glyoxal + NADH + H+ -> ? + NAD+ (11% of the activity with diacetyl); methyl pyruvate + NADH + H+ -> ? + NAD+ (49% of the activity with diacetyl)
Cofactors: NADH (specific for beta-NADH)
KM: 0.005 mM for NADH (cosubstrate acetoin, pH 7.0, 25°C); 0.007 mM for NADH (cosubstrate diacetyl, pH 7.0, 25°C); 1.6 mM for diacetyl (pH 7.0, 25°C); 6 mM for pentane-2,3-dione (pH 7.0, 25°C); 18 mM for Methyl pyruvate (pH 7.0, 25°C); 20 mM for ethyl pyruvate (pH 7.0, 25°C); 75 mM for methyl glyoxal (pH 7.0, 25°C)
Subunits: dimer (2 * 28000, SDS-PAGE)
Molecular weight: 28000 Da (2 * 28000, SDS-PAGE); 61000 Da (gel filtration)
pI: 6.8 (isoelectric focusing)

Martin, R.; Diez, V.; Burgos, J. Pigeon liver diacetyl reductase. Effects of pH on the kinetic parameters of the reaction (1976), Biochim. Biophys. Acta, 429, 293-300.
Organisms: Columba livia
Substrates and products: diacetyl + NADH + H+ -> (S)-acetoin + NAD+
KM: 0.087 mM for NADH (25°C, pH 5.9); 0.116 mM for NADH (25°C, pH 6.1); 0.135 mM for NADH (25°C, pH 6.7); 2.64 mM for diacetyl (25°C, pH 6.7); 2.81 mM for diacetyl (25°C, pH 5.9); 3 mM for diacetyl (25°C, pH 6.1)
Source tissue: liver
pH range: 4.8 (5 min, 60% loss of activity); 5 (5 min, 30% loss of activity); 5.1 (5 min, 20% loss of activity); 5.4-7.6 (stable within)

Burgos, J.; Martin, R.; Diez, V. Pigeon liver diacetyl reductase. Kinetic and thermodynamic studies with NADH as coenzyme (1974), Biochim. Biophys. Acta, 364, 9-16.
Organisms: Columba livia
Reaction and mechanism: (S)-acetoin + NAD+ = diacetyl + NADH + H+ (Theorell-Chance mechanism with NADH as the leading substrate)
Substrates and products: diacetyl + NADH + H+ -> (S)-acetoin + NAD+; diacetyl + NADPH + H+ => (S)-acetoin + NADP+
Cofactors: NADH
Inhibitors (-): 2-oxoglutarate (noncompetitive); acetoin (noncompetitive, product inhibition); acetone (competitive for diacetyl, uncompetitive for NADH); hexane-2,5-dione (noncompetitive); NAD+ (competitive, product inhibition); Pentane-3-one (competitive for diacetyl, uncompetitive for NADH)
KM: 0.1 mM for NADH (pH 6.1, 25°C); 3.1 mM for diacetyl (pH 6.1, 25°C)
Source tissue: liver
pH optimum: 6.1

Vidal, I.; Gonzalez, J.; Bernardo, A.; Martin, R. Purification and classification of diacetyl-reducing enzymes from Staphylococcus aureus (1988), Biochem. J., 251, 461-466.
Organisms: Staphylococcus aureus
Substrates and products: 2,3-pentanedione + beta-NADH + H+ => L-3-hydroxy-2-pentanone + beta-NAD+; diacetyl + beta-NADH + H+ => (S)-acetoin + beta-NAD+ (86.9% of the activity with pentane-2,3-dione); ethyl pyruvate + beta-NADH + H+ => ? + beta-NAD+ (38.4% of the activity with pentane-2,3-dione); methyl pyruvate + beta-NADH + H+ => ? + beta-NAD+ (22.8% of the activity with pentane-2,3-dione); no activity with alpha-NADH or NADPH
Cofactors: no activity with alpha-NADH or NADPH; NADH (beta-NADH)
Inhibitors (-): diacetyl (substrate inhibition at concentrations above 80-90 mM); ethyl pyruvate (substrate inhibition at concentrations above 80-90 mM); Methyl pyruvate (substrate inhibition at concentrations above 80-90 mM)
Ki: 150 mM for ethyl pyruvate (25°C, pH 6.0); 150 mM for Methyl pyruvate (25°C, pH 6.0); 300 mM for diacetyl (25°C, pH 6.0)
KM: 0.025 mM for NADH (25°C, pH 6.0, cosubstrate 2,3-pentanedione); 0.045 mM for NADH (25°C, pH 6.0, cosubstrate diacetyl); 0.095 mM for NADH (25°C, pH 6.0, cosubstrate methyl pyruvate); 0.11 mM for NADH (25°C, pH 6.0, cosubstrate ethyl pyruvate); 6 mM for 2,3-Pentanedione (25°C, pH 6.0); 15 mM for diacetyl (25°C, pH 6.0); 16 mM for Methyl pyruvate (25°C, pH 6.0); 24 mM for ethyl pyruvate (25°C, pH 6.0)
Subunits: monomer (1 * 68000, SDS-PAGE)
Molecular weight: 68000 Da (gel filtration)
pH optimum: 6

Giovannini, P.P.; Medici, A; Bergamini, C.M.; Rippa, M. Properties of diacetyl (acetoin) reductase from Bacillus stearothermophilus (1996), Bioorg. Med. Chem., 4, 1197-1201.
Organisms: Geobacillus stearothermophilus
Protein: bifunctional diacetyl reductase and (R)-2,3-butanediol dehydrogenase
Substrates and products: diacetyl + NADH + H+ => (S)-acetoin + NAD+
Cofactors: NADH
KM: 19 mM for diacetyl (pH 7.5, 25°C)
Specific activity: 71.4 µmol/min/mg (pH 7.5, 25°C)
Subunits: dimer (2 * 26000, SDS-PAGE)
Molecular weight: 26000 Da (2 * 26000, SDS-PAGE); 49000 Da (gel filtration)
Temperature optimum: 50 °C
Stability: unstable to dilution, kept diluted at 0°C for ca. 60 min it will lose 62% of activity. This inactivation is almost completely reversed by the addition of NAD+
Storage: storage at 0°C in the presence of 20% glycerol, 0.1 mM EDTA, 5 mM 2-mercaptoethanol and 0.6 mM NAD+ in TEA buffer, pH 7.5, half-life of one month

Ui, S.; Okajima, Y.; Mimura, A.; Kanai, H.; kobayashi, T.; Kudo, T. Sequence analysis of the gene for and characterization of D-acetoin forming meso-2,3-butanediol dehydrogenase of Klebsiella pneumoniae expressed in Escherichia coli (1997), J. Ferment. Bioeng., 83, 32-37.
Organisms: Klebsiella pneumoniae
Protein: budC (Q48436) (bifunctional diacetyl reductase and (R)-2,3-butanediol dehydrogenase)
Substrates and products: 2,3-pentanedione + NADH + H+ 77% of the (R)-2,3-butanediol dehydrogenase activity with substrate acetoin; products: 3-hydroxy-2-pentanone + NAD+; diacetyl + NADH + H+ 87% of the (R)-2,3-butanediol dehydrogenase activity with substrate acetoin; products: (S)-acetoin + NAD+
Subunits: tetramer 4 * 26591, calculated
Molecular weight: 26591 4 * 26591, calculated; 96000 gel filtration
pI: isoelectric focusing 7.2 5.9
pH stability: 7 8
Cloning: expression in Escherichia coli

Wang, Z.; Song, Q.; Yu, M.; Wang, Y.; Xiong, B.; Zhang, Y.; Zheng, J.; Ying, X. Characterization of a stereospecific acetoin(diacetyl) reductase from Rhodococcus erythropolis WZ010 and its application for the synthesis of (2S,3S)-2,3-butanediol (2014), Appl. Microbiol. Biotechnol., 98, 641-650.
Organisms: Rhodococcus erythropolis, Rhodococcus erythropolis PR4, Rhodococcus erythropolis WZ010
Protein: RER_06590 (C0ZPN9) (gene adr; RER_06590 (C0ZPN9): gene adr) [Rhodococcus erythropolis]; RER_06590 (C0ZPN9) (gene adr) [Rhodococcus erythropolis PR4]; gene adr [Rhodococcus erythropolis WZ010]
Natural substrates and products: diacetyl + NADH + H+ <=> (R)-acetoin + NAD+ [Rhodococcus erythropolis, Rhodococcus erythropolis PR4]; diacetyl + NADH + H+ <=> (S)-acetoin + NAD+ [Rhodococcus erythropolis, Rhodococcus erythropolis WZ010]; Rhodococcus erythropolis WZ010 is capable of producing optically pure (2S,3S)-2,3-butanediol in alcoholic fermentation. [Rhodococcus erythropolis, Rhodococcus erythropolis WZ010]
Substrates and products: the enzyme displays absolute stereospecificity in the reduction of diacetyl to (2S,3S)-2,3-butanediol via (S)-acetoin. The enzyme shows higher catalytic efficiency for (S)-1-phenylethanol oxidation than that for acetophenone reduction. ReADR-catalyzed asymmetric reduction of diacetyl is coupled with stereoselective oxidation of 1-phenylethanol, which simultaneously forms both (2S,3S)-2,3-butanediol and (R)-1-phenylethanol in great conversions and enantiomeric excess values.The enzyme accepts a broad range of substrates including aliphatic and aryl alcohols, aldehydes, and ketones [Rhodococcus erythropolis, Rhodococcus erythropolis WZ010]
Cofactors: NAD+ [Rhodococcus erythropolis]; NADH [Rhodococcus erythropolis]
Metals and ions: K+ (activates by 201.6 to 265.6% at 2 mM) [Rhodococcus erythropolis]; Mn2+ (activates by 201.6 to 265.6% at 2 mM) [Rhodococcus erythropolis]; addition of EDTA or the cations at 1 mM, such as Na+, K+, Mn2+, Mg2+, and Ca2+, have no significant effect on the activity of ReADR [Rhodococcus erythropolis]; Na+ (activates by 201.6 to 265.6% at 2 mM) [Rhodococcus erythropolis]
Activators (+): DMSO (DMSO at a final concentration of 30% v/v added into the assay mixture, increases the activity up to 120% of the control enzyme activity) [Rhodococcus erythropolis]
Inhibitors (-): Al3+ [Rhodococcus erythropolis]; Fe2+ (inhibits 91.6% at 2 mM) [Rhodococcus erythropolis]; Zn2+ (inhibits 94.6% at 2 mM) [Rhodococcus erythropolis]
KM: Michaelis-Menten-type kinetics [Rhodococcus erythropolis]
kcat/KM: 8.519 mM-1 s-1 for NADH (pH 7.0, 30°C, recombinant enzyme) [Rhodococcus erythropolis]
Function: evolution (the enzyme belongs to the family of the short-chain dehydrogenase/reductases) [Rhodococcus erythropolis]; metabolism (acetoin(diacetyl) reductase, also known as 2,3-butanediol dehydrogenase, is one of the key enzymes in the microbial production of 2,3-butanediol) [Rhodococcus erythropolis]
Subunits: homodimer (2 * 26864, sequence calculation) [Rhodococcus erythropolis]
Molecular weight: 26864 Da (2 * 26864, sequence calculation) [Rhodococcus erythropolis]
pH optimum: 7 (diacetyl reduction) [Rhodococcus erythropolis]
Temperature optimum: 30 °C (diacetyl reduction) [Rhodococcus erythropolis]
Organic solvents: DMSO (the enzyme retains 53.6% of the initial activity after 4 h incubation with 30% v/v DMSO at 4°C) [Rhodococcus erythropolis]
Cloning: gene adr, DNA and amino acid sequence determination and analysis, sequence comparison [Rhodococcus erythropolis]; gene adr, DNA and amino acid sequence determination and analysis, sequence comparison, expression of His-tagged enzyme in Escherichia coli [Rhodococcus erythropolis]
Purification: recombinant His-tagged enzyme from Escherichia coli by nickel affinity chromatography [Rhodococcus erythropolis]
Application: synthesis (acetoin(diacetyl) reductase, i.e. 2,3-butanediol dehydrogenase, is one of the key enzymes in the microbial production of 2,3-butanediol, a platform with extensive industrial applications in the production of plastics, printing inks, perfumes, fumigants, spandex, moistening and softening agents, plasticizers, and pharmaceutical carrier) [Rhodococcus erythropolis]
Names used: acetoin(diacetyl) reductase [Rhodococcus erythropolis]; AdR [Rhodococcus erythropolis]; ReADR [Rhodococcus erythropolis]

Giovannini, P.; Mantovani, M.; Grandini, A.; Medici, A.; Pedrini, P. New acetoin reductases from Bacillus stearothermophilus: meso- and 2R,3R-butanediol as fermentation products (2011), J. Mol. Catal. B, 69, 15-20.
Organisms: Geobacillus stearothermophilus, Geobacillus stearothermophilus ATCC 2027
Natural substrates and products: diacetyl + NADH + H+ -> (S)-acetoin + NAD+ [Geobacillus stearothermophilus, Geobacillus stearothermophilus ATCC 2027]; the enzyme shows an S-enantioselectivity in the reversible reduction of acetoin so it might be responsible of the meso-butenediol formation from R-acetoin. It acts on racemic acetoin and (S)-acetoin to form (2S,3S)-butane-2,3-diol, EC 1.1.1.76, but also on the (2R,3R)-butane-2,3-diol isomer in the reverse reaction, EC 1.1.1.4 [Geobacillus stearothermophilus, Geobacillus stearothermophilus ATCC 2027]
Cofactors: NADH (dependent on) [Geobacillus stearothermophilus]
Function: metabolism (the enzyme is involved in the butanediol cycle, overview) [Geobacillus stearothermophilus]
pH optimum: 6.5 (assay at) [Geobacillus stearothermophilus]
Purification: native enzyme by adsorption on diethylaminoethylSepharose and hydrophobic interaction chromatography [Geobacillus stearothermophilus]
Names used: BSDR [Geobacillus stearothermophilus]; S-stereospecific diacetyl reductase [Geobacillus stearothermophilus]

Gao, J.; Xu, Y.; Li, F.; Ding, G. Production of S-acetoin from diacetyl by Escherichia coli transformant cells that express the diacetyl reductase gene of Paenibacillus polymyxa ZJ-9 (2013), Lett. Appl. Microbiol., 57, 274-281.
Organisms: Paenibacillus polymyxa, Paenibacillus polymyxa ZJ-9
Protein: gene dar [Paenibacillus polymyxa, Paenibacillus polymyxa ZJ-9]
Natural substrates and products: the enzyme also catalyzes the stereospcific reaction of (S)-acetoin reduction to butanediol, EC 1.1.1.76 [Paenibacillus polymyxa, Paenibacillus polymyxa ZJ-9]
Substrates and products: diacetyl + NADPH + H+ => (S)-acetoin + NADP+ [Paenibacillus polymyxa, Paenibacillus polymyxa ZJ-9]
Cofactors: inactive with NADH [Paenibacillus polymyxa]; NADPH (dependent on) [Paenibacillus polymyxa]
Specific activity: 72.6 µmol/min/mg (purified recombinant enzyme, NADPH, pH 6.0, 30°C) [Paenibacillus polymyxa]
Subunits: tetramer (4 * 28500, recombinant enzyme, SDS-PAGE) [Paenibacillus polymyxa]
Molecular weight: 28500 Da (4 * 28500, recombinant enzyme, SDS-PAGE) [Paenibacillus polymyxa]; 118000 Da (recombinant enzyme, gel filtration) [Paenibacillus polymyxa]
pH optimum: 6 (assay at) [Paenibacillus polymyxa]
Temperature optimum: 30 °C (assay at) [Paenibacillus polymyxa]
Cloning: gene dar, fucntional expression in Escherichia coli strain Rosetta (DE3), resulting in production of S-acetoin with higher than 99.9% optical purity from diacetyl [Paenibacillus polymyxa]
Purification: recombinant enzyme from Escherichia coli strain Rosetta (DE3) [Paenibacillus polymyxa]
Application: synthesis (the enzyme is used for production of S-acetoin with higher than 99.9% optical purity from diacetyl using whole cells of engineered Escherichia coli) [Paenibacillus polymyxa]
Names used: DAR [Paenibacillus polymyxa]; diacetyl reductase [Paenibacillus polymyxa]

Xu, G.C.; Bian, Y.Q.; Han, R.Z.; Dong, J.J.; Ni, Y. Cloning, expression, and characterization of budC gene encoding meso-2,3-butanediol dehydrogenase from Bacillus licheniformis (2016), Appl. Biochem. Biotechnol., 178, 604-617.
Organisms: Bacillus licheniformis
Substrates and products: (2S,3S)-2,3-butanediol + NAD+ <=> (3S)-acetoin + NADH + H+; (3S)-acetoin + NADH + H+ <=> (2S,3S)-2,3-butanediol + NAD+ (97% of the activity with diacetyl; product: 97.3% enantiomeric excess and 96.5% diastereomeric excess); 1,2-propanediol + NAD+ <=> ? + NADH + H+ (product: 0.5% of the activity with 2,3-butanediol); 2,3-hexanedione + NADH + H+ -> ? + NAD+ (product: 66% of the activity with diacetyl); 2,3-pentanedione + NADH + H+ -> ? + NAD+ (product: 69% of the activity with diacetyl); 3,4-hexanedione + NADH + H+ -> ? + NAD+ (product: 10% of the activity with diacetyl); diacetyl + NADH + H+ => (3S)-acetoin + NAD+ (product: 97.3% enantiomeric excess); enzyme shows oxidative activity to racemic 2,3-butanediol but no activity toward racemic acetoin in the presence of NAD+
Cofactors: no activity with NADPH; NAD+; NADH
Inhibitors (-): Ag+ (1 mM, 0.5% of initial activity with substrate diacetyl, 0.5% with substrate 2,3-butanediol, respectively); Al3+ (1 mM, 4% of initial activity with substrate diacetyl, 6% with substrate 2,3-butanediol, respectively); Cu2+ (1 mM, 0.2% of initial activity with substrate diacetyl, 1% with substrate 2,3-butanediol, respectively); EDTA (1 mM, 91% of initial activity with substrate diacetyl, 90% with substrate 2,3-butanediol, respectively); Fe3+ (1 mM, 2% of initial activity with substrate diacetyl, 3.5% with substrate 2,3-butanediol, respectively); Zn2+ (1 mM, 75% of initial activity with substrate diacetyl, 80% with substrate 2,3-butanediol, respectively)
KM: 0.25 mM for NADH (pH 6.0, 30°C); 0.34 mM for NAD+ (pH 10.0, 30°C); 0.47 mM for (3S)-acetoin (pH 6.0, 30°C); 7.25 mM for (2S,3S)-2,3-butanediol (pH 10.0, 30°C); 72.4 mM for diacetyl (pH 6.0, 30°C)
kcat: 202 s-1 for (3S)-acetoin (pH 6.0, 30°C); 591 s-1 for (2S,3S)-2,3-butanediol (pH 10.0, 30°C); 748 s-1 for NAD+ (pH 10.0, 30°C); 1222 s-1 for diacetyl (pH 6.0, 30°C); 1274 s-1 for NADH (pH 6.0, 30°C)
kcat/KM: 16.9 mM-1 s-1 for diacetyl (pH 6.0, 30°C); 81.5 mM-1 s-1 for (2S,3S)-2,3-butanediol (pH 10.0, 30°C); 432 mM-1 s-1 for (3S)-acetoin (pH 6.0, 30°C); 2192 mM-1 s-1 for NAD+ (pH 10.0, 30°C); 5072 mM-1 s-1 for NADH (pH 6.0, 30°C)
Specific activity: 120 µmol/min/mg (substrate diacetyl, 30°C, pH 6.0)
Subunits: tetramer (4 * 30000, SDS-PAGE)
Molecular weight: 30000 Da (4 * 30000, SDS-PAGE); 125000 Da (gel filtration)
pH optimum: 5 (reduction of diacetyl); 10 (oxidation of butanediol)
pH range: 5-8 (reduction of diacetyl)
Cloning: expression in Escherichia coli
Names used: budC

Takeda, M.; Anamizu, S.; Motomatsu, S.; Chen, X.; Thapa Chhetri, R. Identification and characterization of a mycobacterial NAD+-dependent alcohol dehydrogenase with superior reduction of diacetyl to (S)-acetoin (2014), Biosci. Biotechnol. Biochem., 78, 1879-1886.
Organisms: Mycobacterium sp.
Protein: ads1 (W8VSK8)
Substrates and products: diacetyl + NADH + H+ -> (S)-acetoin + NAD+; enzyme shows activity as a reductase specific for (S)-acetoin, EC 1.1.1.76, and both diacetyl reductase (EC 1.1.1.304) and NAD+-dependent alcohol dehydrogenase (EC 1.1.1.1) activities
KM: 0.05 mM for NADH (pH 7.0, 30°C); 4.47 mM for diacetyl (pH 7.0, 30°C)
kcat: 110 s-1 for NADH (pH 7.0, 30°C); 163 s-1 for diacetyl (pH 7.0, 30°C)
kcat/KM: 36.4 mM-1 s-1 for diacetyl (pH 7.0, 30°C); 210 mM-1 s-1 for NADH (pH 7.0, 30°C)
Subunits: tetramer (4 * 36000, SDS-PAGE, 4 * 35971, calculated)
Molecular weight: 36000 Da; 150000 Da (gel filtration)
pI: 4.8 (isoelectric focusing); 5.1 (calculated)
Names used: ADS1

Liang, K.; Shen, C.R. Selection of an endogenous 2,3-butanediol pathway in Escherichia coli by fermentative redox balance (2017), Metab. Eng., 39, 181-191.
Organisms: Klebsiella pneumoniae
Protein: budC (Q48436)
Natural substrates and products: diacetyl + NADH + H+ -> (S)-acetoin + NAD+
Substrates and products: diacetyl + NADH + H+ -> (S)-acetoin + NAD+ (stereospecific reaction); the enzyme BudC also catalyzes the reduction of acetoin by NADH, cf. EC 1.1.1.76
Cofactors: NADH
Variants: selection of an endogenous 2,3-butanediol pathway in Escherichia coli by fermentative redox balance, overview. Anaerobic growth rescue with feeding of acetoin of the deletion mutant strain JCL166 transformed with the designated plasmid carrying the Kp-BudC, Cb-Adh, or the Ec-GldA. substrate-decoupled selection platform based on anaerobic redox balance
Cloning: gene budC, functional recombinant expression of NADH-dependent Kp-BudC from plasmid pKM3 in Escherichia coli wild-type strain BW25113 and in mutant strain JCL166 (BW25113/F' [traD36, proABþ, lacIqZ DELTAM15 (Tet)] JCL16 DELTAadhE DELTAldhA DELTAfrdBC)
Names used: budC; DAR; diacetyl reductase; Kp-BudC; Kpdar; NADH-dependent Kp-BudC

Liang, K.; Shen, C. Selection of an endogenous 2,3-butanediol pathway in Escherichia coli by fermentative redox balance (2017), Metab. Eng., 39, 181-191 .
Organisms: Klebsiella pneumoniae
Protein: budC (Q48436)
Natural substrates and products: diacetyl + NADH + H+ -> (S)-acetoin + NAD+
Substrates and products: diacetyl + NADH + H+ -> (S)-acetoin + NAD+ (stereospecific reaction); the enzyme BudC also catalyzes the reduction of acetoin by NADH, cf. EC 1.1.1.76
Cofactors: NADH
Variants: selection of an endogenous 2,3-butanediol pathway in Escherichia coli by fermentative redox balance, overview. Anaerobic growth rescue with feeding of acetoin of the deletion mutant strain JCL166 transformed with the designated plasmid carrying the Kp-BudC, Cb-Adh, or the Ec-GldA. substrate-decoupled selection platform based on anaerobic redox balance
Cloning: gene budC, functional recombinant expression of NADH-dependent Kp-BudC from plasmid pKM3 in Escherichia coli wild-type strain BW25113 and in mutant strain JCL166 (BW25113/F' [traD36, proABþ, lacIqZ DELTAM15 (Tet)] JCL16 DELTAadhE DELTAldhA DELTAfrdBC)
Names used: budC; DAR; diacetyl reductase; Kp-BudC; Kpdar; NADH-dependent Kp-BudC

Li, J.; Huang, Y.; Chen, X.; Du, Q.; Meng, J.; Xie, N.; Huang, R. Enhanced production of optical (S)-acetoin by a recombinant Escherichia coli whole-cell biocatalyst with NADH regeneration (2018), RSC Adv., 8, 30512-30519 .
Organisms: Klebsiella pneumoniae, Mycobacterium sp. B-009, Paenibacillus polymyxa, Rhodococcus erythropolis, Rhodococcus erythropolis WZ010
Protein: D7RP28 [Klebsiella pneumoniae]; ads1 (W8VSK8) [Mycobacterium sp. B-009]; A0A5B8J1I7 [Paenibacillus polymyxa]; M4N626 [Rhodococcus erythropolis, Rhodococcus erythropolis WZ010]
Natural substrates and products: diacetyl + NADH + H+ -> (S)-acetoin + NAD+ [Rhodococcus erythropolis, Paenibacillus polymyxa, Mycobacterium sp. B-009, Rhodococcus erythropolis WZ010]; diacetyl + NADH + H+ <=> (S)-acetoin + NAD+ [Klebsiella pneumoniae]
Substrates and products: KpDAR has clear activities towards diacetyl, (R)/(S)-acetoin (cf. EC 1.1.1.303) and meso-2,3-butanediol with NADH/NAD+ as the cofactor. Diacetyl is the best substrate in the ketone reduction reactions. meso-2,3-Butanediol is the best substrate in the alcohol oxidation reactions, while very low activity is observed with (R)/(S)-acetoin, (2S,3S)-2,3-butanediol (EC 1.1.1.76) and (2R,3R)-2,3-butanediol (EC 1.1.1.4). Optimization of the reaction conditions, overview. Chiral-column GC analyses of products produced by whole-cells of recombinant Escherichia coli [Klebsiella pneumoniae]
Cofactors: NAD+ [Rhodococcus erythropolis, Klebsiella pneumoniae, Paenibacillus polymyxa, Mycobacterium sp. B-009]; NADH [Rhodococcus erythropolis, Klebsiella pneumoniae, Paenibacillus polymyxa, Mycobacterium sp. B-009]
Specific activity: 79 µmol/min/mg (pH 6.5, temperature not specified in the publication, with FDH) [Klebsiella pneumoniae]
Variants: acetoin is an important platform chemical with a variety of applications in foods, cosmetics, chemical synthesis, and especially in the asymmetric synthesis of optically active pharmaceuticals. It is also a useful breath biomarker for early lung cancer diagnosis. Enhanced production of optical (S)-acetoin is achieved by a recombinant Escherichia coli whole-cell biocatalyst with NADH regeneration. Development of a systematic approach using in situ-NADH regeneration systems and diacetyl reductase. 52.9 g/l of (S)-acetoin with an enantiomeric purity of 99.5% and a productivity of 6.2 g/l/h are obtained, production of (S)-acetoin can be effectively improved through the engineering of cofactor regeneration with diacetyl reductase and Gdh or Fdh [Paenibacillus polymyxa]; acetoin is an important platform chemical with a variety of applications in foods, cosmetics, chemical synthesis, and especially in the asymmetric synthesis of optically active pharmaceuticals. It is also a useful breath biomarker for early lung cancer diagnosis. Enhanced production of optical (S)-acetoin is achieved by a recombinant Escherichia coli whole-cell biocatalyst with NADH regeneration. Development of a systematic approach using in situ-NADH regeneration systems and the and diacetyl reductase. 52.9 g/l of (S)-acetoin with an enantiomeric purity of 99.5% and a productivity of 6.2 g/l/h are obtained, production of (S)-acetoin can be effectively improved through the engineering of cofactor regeneration with diacetyl reductase and Gdh or Fdh [Rhodococcus erythropolis, Klebsiella pneumoniae, Mycobacterium sp. B-009]
Subunits: x * 28000, recombinant His-tagged enzyme, SDS-PAGE [Klebsiella pneumoniae]
pH optimum: 6.5 (assay at) [Rhodococcus erythropolis, Klebsiella pneumoniae, Paenibacillus polymyxa, Mycobacterium sp. B-009]
Cloning: recombinant expression of His-tagged enzyme in Escherichia coli strain BL21(DE3), subcloning in Escherichia coli strain DH5alpha, coexpression with formate dehydrogenase (FDH) gene fdh from Saccharomyces cerevisiae [Rhodococcus erythropolis, Paenibacillus polymyxa, Mycobacterium sp. B-009]; recombinant expression of His-tagged enzyme in Escherichia coli strain BL21(DE3), subcloning in Escherichia coli strain DH5alpha, coexpression with formate dehydrogenase (FDH) gene fdh from Saccharomyces cerevisiae or glucose dehydrogenase (GDH) gene gdh from Bacillus subtilis [Klebsiella pneumoniae]
Purification: recombinant His-tagged enzyme from Escherichia coli strain BL21(DE3) by nickel affinity chromatography [Klebsiella pneumoniae]
Names used: ADH [Mycobacterium sp. B-009]; AdR [Rhodococcus erythropolis]; ADS1 [Mycobacterium sp. B-009]; ardII [Klebsiella pneumoniae]; budC (gene name, UniProt) [Klebsiella pneumoniae]; DAR [Rhodococcus erythropolis, Klebsiella pneumoniae, Paenibacillus polymyxa, Mycobacterium sp. B-009]; diacetyl reductase [Rhodococcus erythropolis, Klebsiella pneumoniae, Paenibacillus polymyxa, Mycobacterium sp. B-009]; FQU75_06005 (gene name, UniProt) [Paenibacillus polymyxa]; Kpdar [Klebsiella pneumoniae]; Ppdar [Paenibacillus polymyxa]